TFAP2C (transcription factor AP-2 gamma)
Homo sapiens, CollecTRI

Content: signed transcription factor to target gene interactions collected from curated and text-mined resources

Activated targets (11):
- CEBPA (CCAAT enhancer binding protein alpha): ExTRI, GEREDB, NTNU curated; PMID 18358466
- CRABP2 (cellular retinoic acid binding protein 2): GEREDB, SIGNOR, TRRUST; PMID 17187826, 8660922
- CSTA (cystatin A): DoRothEA-A, ExTRI, GEREDB, HTRI, NTNU curated, TRRUST; PMID 11095974
- ECM1 (extracellular matrix protein 1): ExTRI, SIGNOR, TRRUST; PMID 17187826, 24023917
- ERBB2 (erb-b2 receptor tyrosine kinase 2): ExTRI, GEREDB, NTNU curated, TRRUST; PMID 10645007, 11485026, 18218085, 19906305, 20629094
- ERBB3 (erb-b2 receptor tyrosine kinase 3): ExTRI, GEREDB, GOA; PMID 11278550, 11859873
- ESR1 (estrogen receptor 1): ExTRI, NTNU curated, TRRUST; PMID 10497269, 11278455, 17875680, 19458056, 20629094, 24413532, 24639548, 7891714, 9113991
- GPX1 (glutathione peroxidase 1): ExTRI, TRRUST; PMID 22964634
- KRT14 (keratin 14): ExTRI, NTNU curated; PMID 12192491, 16324689
- RET (ret proto-oncogene): ExTRI, NTNU curated, TRRUST; PMID 22878616
- SULT1E1 (sulfotransferase family 1E member 1): SIGNOR, TRRUST; PMID 17187826

Repressed targets (2):
- CDKN1A (cyclin dependent kinase inhibitor 1A): ExTRI, NTNU curated, TRRUST; PMID 16867219, 21084835, 22371483
- SOD2 (superoxide dismutase 2): ExTRI, GOA; PMID 11278550

Targets with no sign in the literature, counted as activated by default (22):
- FOXC1 (forkhead box C1): IntAct; PMID 25303530
- RAD21 (RAD21 cohesin complex component): ExTRI; PMID 12145340
- TFF1 (trefoil factor 1): GEREDB; PMID 17875680
- SFRP1 (secreted frizzled related protein 1): ExTRI; PMID 23967156
- FREM2 (FRAS1 related extracellular matrix 2): IntAct; PMID 24835590
- EGFR (epidermal growth factor receptor): ExTRI; PMID 12192491
- WWOX (WW domain containing oxidoreductase): ExTRI; PMID 15548692
- CGA (glycoprotein hormones, alpha polypeptide): ExTRI, NTNU curated; PMID 10648798
- FOXA1 (forkhead box A1): IntAct; PMID 24835590
- HSD3B1 (hydroxy-delta-5-steroid dehydrogenase, 3 beta- and steroid delta-isomerase 1): ExTRI; PMID 15131259
- GREB1 (growth regulating estrogen receptor binding 1): ExTRI, IntAct, NTNU curated; PMID 20629094, 25303530
- MMP2 (matrix metallopeptidase 2): TRRUST; PMID 19853299
- GPER1 (G protein-coupled estrogen receptor 1): ExTRI, GEREDB, NTNU curated; PMID 17875680
- IVL (involucrin): ExTRI, NTNU curated; PMID 12192491
- CXCL1 (C-X-C motif chemokine ligand 1): ExTRI, NTNU curated; PMID 21134476
- MYB (MYB proto-oncogene, transcription factor): GEREDB; PMID 17875680
- RERG (RAS like estrogen regulated growth inhibitor): GEREDB; PMID 17875680
- ADA (adenosine deaminase): ExTRI, NTNU curated; PMID 11940672
- CITED2 (Cbp/p300 interacting transactivator with ED-rich tail 2): ExTRI; PMID 22735262
- TFAP2A (transcription factor AP-2 alpha): ExTRI; PMID 18218085
- HSD3B2 (hydroxy-delta-5-steroid dehydrogenase, 3 beta- and steroid delta-isomerase 2): ExTRI; PMID 15131259
- TFAP2C (transcription factor AP-2 gamma): ExTRI; PMID 12733991, 20629094
